(9R,10E,12Z,15Z)-9-Hydroperoxyoctadeca-10,12,15-trienoate
KEGG compound C19936

Properties
- Formula: C18H30O4
- Exact mass: 310.2144
- Mol weight: 310.43

Reactions
- (9Z,12Z,15Z)-Octadecatrienoic acid + Oxygen <=> (9R,10E,12Z,15Z)-9-Hydroperoxyoctadeca-10,12,15-trienoate (R09810, EC 1.13.11.61)

Cross-references
- PubChem: 135626402
